Regulated entity: GRIA3
Type: protein
Organism: Homo sapiens
Identifier: P42263
Protein name: Glutamate receptor 3

Curated causal relations that act on it:
SHANK3 (SH3 and multiple ankyrin repeat domains protein 3) up-regulates the quantity of GRIA3 by binding.
  Evidence (PMID 28179641; Homo sapiens, neuron): SHANK proteins are 'master' scaffolding proteins that tether and organize intermediate scaffolding proteins. They are located at excitatory synapses, where they are crucial for proper synaptic development and function. SAPAP proteins subsequently bind to the PDZ domain of members of the SHANK protein family. SHANK proteins then bind to the actin cytoskeleton and to Homer protein, which in turn interacts with mGluRs. Through these extended links, PSD95, SAPAP, SHANK and Homer proteins form a quaternary complex that brings together mGluR and NMDAR complexes in the PSD (FIG. 3).

glutamic acid (small molecule) up-regulates the activity of GRIA3 by chemical activation.
  Evidence (PMID 30825796; Homo sapiens): In the mammalian brain the majority of fast excitatory neurotransmission is carried out by α-amino-3-hydroxy-5-methyl-4-isoxazole propionic acid (AMPA)-sensitive ionotropic glutamate receptors located within the post-synaptic density of glutamatergic synapses

IQSEC2 (IQ motif and SEC7 domain-containing protein 2) up-regulates the quantity of GRIA3 by relocalization.
  Evidence (PMID 27009485; Homo sapiens, brain): BRAG1 increases the synaptic recycling pool of AMPARs.these data suggest that the BRAG1 enhancement of AMPAR transmission is mediated by the increased expression of the recycling pool of synaptic GluA2/3 receptors.